Reaction: Bacteriochlorophyllide a = Bacteriochlorophyllide b
Not balanced or not checked.
Compounds:
- Bacteriochlorophyllide a (MNXM726543; keggC:C18155), C35H36MgN4O6, charge 0, SMILES CCC1C2=N/C(=C\C3=C(C(C)=O)C(C)=C4/C=C5\N=C(C6=C7C(=C(C)/C(=C/2)N7[Mg]N43)C(=O)[C@@H]6C(=O)OC)[C@@H](CCC(=O)O)[C@@H]5C)C1C
- Bacteriochlorophyllide b (MNXM726546; chebi:81547), C35H34MgN4O6, charge 0, SMILES C/C=C1\C2=N/C(=C\C3=C(C(C)=O)C(C)=C4/C=C5\N=C(C6=C7C(=C(C)/C(=C/2)N7[Mg]N43)C(=O)[C@@H]6C(=O)OC)[C@@H](CCC(=O)O)[C@@H]5C)C1C

The same reaction in each source database:
- KEGG: Bacteriochlorophyllide a <=> Bacteriochlorophyllide b
- ModelSEED: Bacteriochlorophyllide a = 2 H+ + Bacteriochlorophyllide b

Names: R09056

Source identifiers: KEGG R09056, ModelSEED rxn15926
MetaNetX MNXR112508
